# high-mobility group nucleosome-binding domain-containing protein 5
KEGG ortholog K17045
Symbol: HMGN5

## Functional classification
- KEGG Orthology (KO) > Brite Hierarchies > Protein families: genetic information processing > Chromosome and associated proteins
- Chromosome and associated proteins > Eukaryotic type > Nucleosome assembly factors > HMG (high mobility group) proteins

## Genes in model organisms
- Homo sapiens (human): HMGN5
- Mus musculus (house mouse): 118568255, Hmgn5
- Rattus norvegicus (rat): Hmgn5, Hmgn5b
- Danio rerio (zebrafish): hmgn7

## References
- Rochman M et al. HMGN5/NSBP1: a new member of the HMGN protein family that affects chromatin structure and function. Biochim Biophys Acta 1799:86-92 (2010) PMID:20123071
- Qu J et al. HMGN5: a potential oncogene in gliomas. J Neurooncol 104:729-36 (2011) PMID:21373965
- Rochman M et al. The interaction of NSBP1/HMGN5 with nucleosomes in euchromatin counteracts linker histone-mediated chromatin compaction and modulates transcription. Mol Cell 35:642-56 (2009) PMID:19748358
